EC 3.4.21.22: coagulation factor IXa (BRENDA) (part 2 of 5)
Reaction: Selective cleavage of Arg-/-Ile bond in factor X to form factor Xa
Inhibitors (-) in Homo sapiens: antithrombin III (a nonspecific protein inhibitor, in presence of heparin, this forms a stable or covalent-like intermediate with the factor IXa) [Thompson 1986]; Polyethylene glycol (inhibition with increasing concentration) [Sturzebecher 1997]; antithrombin (almost no inhibition in the absence of heparin, strong acceleration of the inhibition rate in the presence of heparin and physiologic levels of Ca2+) [Bedsted 2003]; FIX1-47 peptide (benzoylphenylalanine containing peptide, 0.038 mM, 50% inhibition) [Blostein 2003]; antithrombin (more than 1200fold increase in inhibition in the presence of heparin, 11fold increase in inhibition in the presence of fondaparinux, 7fold increase in inhibition in the presence of 2 mM CaCl2) [Wiebe 2003]; antithrombin [Rohlena 2003, Yang 2010, Johnson 2010]; aptamer (RNA aptamers isolated by iterative in vitro selection technique, complete inhibition at 0.00004 mM, inhibition is reversed by specific antidotes, i.e. oligonucleotides, complementary to the aptamers) [Rusconi 2002]; Bovine pancreatic trypsin inhibitor [Neuenschwander 2004]; heparin (in the presence of 0.3 mM bovine pancreatic trypsin inhibitor) [Neuenschwander 2004]; protamine sulfate is able to reverse the heparin effect of the enhanced inhibition with bovine pancreatic trypsin inhibitor [Neuenschwander 2004]; (2R)-N-[4-(1H-benzimidazol-1-yl)-2-fluorophenyl]-2-(5-carbamimidoyl-1H-indol-3-yl)-3-phenylpropanamide [Batt 2004]; (2S)-N-[4-(1H-benzimidazol-1-yl)-2-fluorophenyl]-2-(5-carbamimidoyl-1H-indol-3-yl)-3-phenylpropanamide [Batt 2004]; 2-(5-carbamimidoyl-1H-indol-3-yl)-3-phenyl-N-(2'-sulfamoylbiphenyl-4-yl)propanamide [Batt 2004, Qiao 2005]; 2-(5-carbamimidoyl-1H-indol-3-yl)-3-phenyl-N-[4-(5-phenyl-1H-imidazol-4-yl)phenyl]propanamide [Batt 2004]; 2-(5-carbamimidoyl-1H-indol-3-yl)-N-(2'-sulfamoylbiphenyl-4-yl)acetamide [Batt 2004]; 2-(5-carbamimidoyl-1H-indol-3-yl)-N-(4-ethylphenyl)-3-phenylpropanamide - 1H-benzimidazole ((1:1)) [Batt 2004]; 3-(4-aminophenyl)-N-[4-(1H-benzimidazol-1-yl)phenyl]-2-(5-carbamimidoyl-1H-indol-3-yl)propanamide [Batt 2004, Qiao 2005]; 3-[3-([4-(1H-benzimidazol-1-yl)phenyl]amino)-2-(5-carbamimidoyl-1H-indol-3-yl)-3-oxopropyl]benzoic acid [Batt 2004]; 4-(([2-(5-carbamimidoyl-1H-indol-3-yl)-3-phenylpropanoyl]amino)methyl)-N-[5-(methylsulfonyl)-1H-benzimidazol-2-yl]benzamide [Batt 2004]; N-(4-[3-([4-(1H-benzimidazol-1-yl)phenyl]amino)-2-(5-carbamimidoyl-1H-indol-3-yl)-3-oxopropyl]phenyl)benzamide [Batt 2004]
Inhibitors (-) in Homo sapiens: N-1H-benzimidazol-2-yl-3-([2-(5-carbamimidoyl-1H-indol-3-yl)-3-phenylpropanoyl]amino)benzamide [Batt 2004]; N-1H-benzimidazol-2-yl-4-([2-(5-carbamimidoyl-1H-indol-3-yl)-3-phenylpropanoyl]amino)benzamide [Batt 2004]; N-[4-(1H-benzimidazol-1-yl)-2-fluorophenyl]-2-(5-carbamimidoyl-1-methyl-1H-indol-3-yl)-3-phenylpropanamide [Batt 2004]; N-[4-(1H-benzimidazol-1-yl)-2-fluorophenyl]-2-(5-carbamimidoyl-1H-indol-3-yl)-3-phenylpropanamide [Batt 2004, Qiao 2005]; N-[4-(1H-benzimidazol-1-yl)-2-fluorophenyl]-2-(6-carbamimidoyl-1H-indol-1-yl)-3-phenylpropanamide [Batt 2004]; N-[4-(1H-benzimidazol-1-yl)phenyl]-2-(5-carbamimidoyl-1H-indol-3-yl)-2-methylpropanamide [Batt 2004]; N-[4-(1H-benzimidazol-1-yl)phenyl]-2-(5-carbamimidoyl-1H-indol-3-yl)-3-(4-[(phenylsulfonyl)amino]phenyl)propanamide [Batt 2004]; N-[4-(1H-benzimidazol-1-yl)phenyl]-2-(5-carbamimidoyl-1H-indol-3-yl)-3-cyclohexylpropanamide [Batt 2004]; N-[4-(1H-benzimidazol-1-yl)phenyl]-2-(5-carbamimidoyl-1H-indol-3-yl)-3-naphthalen-2-ylpropanamide [Batt 2004]; N-[4-(1H-benzimidazol-1-yl)phenyl]-2-(5-carbamimidoyl-1H-indol-3-yl)-3-pyridin-3-ylpropanamide [Batt 2004]; N-[4-(1H-benzimidazol-1-yl)phenyl]-2-(5-carbamimidoyl-1H-indol-3-yl)-4-phenylbutanamide [Batt 2004]; N-[4-(1H-benzimidazol-1-yl)phenyl]-2-(5-carbamimidoyl-1H-indol-3-yl)butanamide [Batt 2004]; N-[4-(1H-benzimidazol-1-yl)phenyl]-2-(5-carbamimidoyl-1H-indol-3-yl)propanamide [Batt 2004]; N-[4-(1H-benzimidazol-2-yl)phenyl]-2-benzyl-3-(5-carbamimidoyl-1H-indol-3-yl)propanamide [Batt 2004]; N-[4-(1H-benzimidazol-2-yl)phenyl]-3-(5-carbamimidoyl-1H-indol-3-yl)-4-phenylbutanamide [Batt 2004]; (2R)-N-1,3-benzothiazol-5-yl-2-(5-carbamimidoyl-1-benzothiophen-3-yl)-3-phenylpropanamide [Qiao 2005]; (2S)-N-1,3-benzothiazol-5-yl-2-(5-carbamimidoyl-1-benzothiophen-3-yl)-3-phenylpropanamide [Qiao 2005]; 2-(5-carbamimidoyl-1-benzothiophen-3-yl)-3-phenyl-N-(4-[3-(trifluoromethyl)-1H-pyrazol-1-yl]phenyl)propanamide [Qiao 2005]; 2-(5-carbamimidoyl-1-benzothiophen-3-yl)-3-phenyl-N-[4-(4-phenyl-1H-imidazol-1-yl)phenyl]propanamide [Qiao 2005]; 2-(5-carbamimidoyl-1-benzothiophen-3-yl)-N-(4-cyanophenyl)-3-phenylpropanamide [Qiao 2005]; 2-(5-carbamimidoyl-1-benzothiophen-3-yl)-N-(4-methylphenyl)-3-phenylpropanamide [Qiao 2005]; 2-(5-carbamimidoyl-1-benzothiophen-3-yl)-N-(4-phenoxyphenyl)-3-phenylpropanamide [Qiao 2005]; 2-(5-carbamimidoyl-1-benzothiophen-3-yl)-N-(4-[(6-chloropyridazin-3-yl)sulfamoyl]phenyl)-3-phenylpropanamide [Qiao 2005]; 2-(5-carbamimidoyl-1-benzothiophen-3-yl)-N-(5-fluoro-2-methylphenyl)-3-phenylpropanamide [Qiao 2005]
Inhibitors (-) in Homo sapiens: 2-(7-carbamimidoylnaphthalen-1-yl)-N-[2-(1-ethoxyethenyl)cyclohexyl]-3-phenylpropanamide [Qiao 2005]; 2-([2-(5-carbamimidoyl-1-benzothiophen-3-yl)-3-phenylpropanoyl]amino)-N-ethylcyclohexanecarboxamide [Qiao 2005]; 2-([2-(5-carbamimidoyl-1-benzothiophen-3-yl)-3-phenylpropanoyl]amino)cyclohexanecarboxylic acid [Qiao 2005]; 3-(1-[4-(1H-benzimidazol-1-yl)phenyl]-2-oxopyrrolidin-3-yl)-1-benzothiophene-5-carboximidamide [Qiao 2005]; 3-(2-[4-(1H-benzimidazol-1-yl)phenyl]-1-benzyl-2-oxoethyl)-1-benzothiophene-5-carboximidamide [Qiao 2005]; 3-(4-aminophenyl)-N-[4-(1H-benzimidazol-1-yl)phenyl]-2-(5-carbamimidoyl-1-benzothiophen-3-yl)propanamide [Qiao 2005]; ethyl 2-([2-(5-carbamimidoyl-1,1-dioxido-1-benzothiophen-3-yl)-3-phenylpropanoyl]amino)cyclohexanecarboxylate [Qiao 2005]; ethyl 2-([2-(5-carbamimidoyl-1-benzofuran-3-yl)-3-phenylpropanoyl]amino)cyclohexanecarboxylate [Qiao 2005]; ethyl 2-([2-(5-carbamimidoyl-1-benzothiophen-3-yl)-3-phenylpropanoyl]amino)cyclohexanecarboxylate [Qiao 2005]; methyl (1R)-2-(2-[2-(5-carbamimidoyl-1-benzothiophen-3-yl)-3-phenylpropanoyl]hydrazino)cyclohexanecarboxylate [Qiao 2005]; methyl (1S,2R)-2-(2-[(2R)-2-(5-carbamimidoyl-1-benzothiophen-3-yl)-3-phenylpropanoyl]hydrazino)cyclohexanecarboxylate [Qiao 2005]; methyl (1S,2R)-2-(2-[(2S)-2-(5-carbamimidoyl-1-benzothiophen-3-yl)-3-phenylpropanoyl]hydrazino)cyclohexanecarboxylate [Qiao 2005]; methyl (1S,2R)-2-(2-[2-(5-carbamimidoyl-1-benzothiophen-3-yl)-3-phenylpropanoyl]hydrazino)cyclohexanecarboxylate [Qiao 2005]; methyl 2-([2-(5-carbamimidoyl-1-benzothiophen-3-yl)-3-phenylpropanoyl]amino)cyclohexanecarboxylate [Qiao 2005]; methyl 2-([2-(5-carbamimidoyl-1H-indol-3-yl)-3-phenylpropanoyl]amino)cyclohexanecarboxylate [Qiao 2005]; N-(2-amino-2-oxoethyl)-2-([2-(5-carbamimidoyl-1-benzothiophen-3-yl)-3-phenylpropanoyl]amino)cyclohexanecarboxamide [Qiao 2005]; N-1,3-benzothiazol-5-yl-2-(5-carbamimidoyl-1-benzothiophen-3-yl)-3-phenylpropanamide [Qiao 2005]; N-benzyl-2-([2-(5-carbamimidoyl-1-benzothiophen-3-yl)-3-phenylpropanoyl]amino)cyclohexanecarboxamide [Qiao 2005]; N-[4-(1H-benzimidazol-1-yl)phenyl]-2-(5-carbamimidoyl-1-benzothiophen-3-yl)-3-naphthalen-1-ylpropanamide [Qiao 2005]; N-[4-(1H-benzimidazol-1-yl)phenyl]-2-(5-carbamimidoyl-1-benzothiophen-3-yl)-3-phenylpropanamide [Qiao 2005]; N-[4-(1H-benzimidazol-1-yl)phenyl]-2-(5-carbamimidoyl-1-benzothiophen-3-yl)butanamide [Qiao 2005]; recombinant full-length tissue factor pathway inhibitor [Butenas 2004]; Ca2+ (5 mM) [Schmidt 2005]
Inhibitors (-) in Homo sapiens: Na+ (200 mM in the absence of Ca2+, 185 mM in the presence of 5 mM Ca2+) [Schmidt 2005]; antithrombin III [Misenheimer 2007]; antithrombin (in vivo and in vitro inhibition, the interaction is improved by heparin binding via the formation of bridged complexes where heparin acts as a template) [Neuenschwander 2006]; BPTI (Kunitz-type inhibitor, competitive, reversible inhibition, low molecular weight heparin binding to fIXa enhances reactivity of fIXa with the Kunitz-type inhibitor BPTI) [Neuenschwander 2006]; enoxaparin (competitive, reversible inhibition) [Neuenschwander 2006]; oligosaccharide binding at loop 99 can allosterically modulate the fIXa active site region, overview [Neuenschwander 2006]; PN2-KPI (Kunitz-type inhibitor, competitive, reversible inhibition) [Neuenschwander 2006]; TFPI-K1 (Kunitz-type inhibitor, competitive, reversible inhibition) [Neuenschwander 2006]; EDTA (complete inhibition at 20 mM) [Yang 2006, Gopalakrishna 2006]; antithrombin (inactivation, second-order-association rate constants in absence or presence of H5, a pentasaccharide fragment derived from heparin, in a Ca2+-dependent manner, but independent of Na+, overview) [Gopalakrishna 2006]; Rb+ (slightly inhibiting in presence of Ca2+) [Gopalakrishna 2006]; RB006 [Becker 2009]; allosteric activation of antithrombin inhibits factor IXa [Gettins 2009]; supersulfated low molecular weight heparin (inhibits the intrinsic tenase (factor IXa-factor VIIIa) complex in an antithrombin-independent manner by 90% when using factor X as substrate. Supersulfated low molecular weight heparin is 32fold more potent than unmodified low molecular weight heparin in the inhibition of factor X activation by the intrinsic tenase complex) [Misenheimer 2010]; unmodified low molecular weight heparin [Misenheimer 2010]; (2-carbamimidoylbenzo[b]thiophen-6-yloxy)thiophen-2-ylacetic acid ethyl ester [Wang 2010a]; 2-amidino-4-iodobenzothiophene [Wang 2010a]; 2-[(2-carbamimidoyl-1-benzothiophen-6-yl)oxy]-2-(4-fluorophenyl)acetamide [Wang 2010a]; 3-(2-carbamimidoylbenzo[b]thiophen-6-yloxy)-3-(4-chlorophenyl)propionic acid methyl ester [Wang 2010a]; 4-(2-carbamimidoylbenzo[b]thiophen-6-yloxy)-4-(4-chlorophenyl) butyric acid methyl ester [Wang 2010a]; 4-(benzyloxy)-1-benzothiophene-2-carboximidamide [Wang 2010a]; 4-phenyl-1-benzothiophene-2-sulfinimidamide [Wang 2010a]; 5-(3,4-dimethoxyphenyl)benzo[b]thiophene-2-carboxamidine [Wang 2010a]; 5-(benzyloxy)-1-benzothiophene-2-carboximidamide [Wang 2010a]
Inhibitors (-) in Homo sapiens: 5-phenyl-1-benzothiophene-2-carboximidamide [Wang 2010a]; 6-(2-phenylethoxy)-1-benzothiophene-2-carboximidamide [Wang 2010a]; 6-(3,4-dimethoxyphenyl)-1-benzothiophene-2-carboximidamide [Wang 2010a]; 6-(3-chloro-4-fluorobenzyloxy)benzo[b]thiophene-2-carboxamidine [Wang 2010a]; 6-(pyridin-3-ylmethoxy)-1-benzothiophene-2-carboximidamide [Wang 2010a]; 6-(thiophen-2-ylmethoxy)benzo[b]thiophene-2-carboxamidine [Wang 2010a]; 6-benzyloxybenzo[b]thiophene-2-carboxamidine [Wang 2010a]; 6-[(2-chlorobenzyl)oxy]-1-benzothiophene-2-carboximidamide [Wang 2010a]; 6-[(2-fluorobenzyl)oxy]-1-benzothiophene-2-carboximidamide [Wang 2010a]; 6-[(2-methoxybenzyl)oxy]-1-benzothiophene-2-carboximidamide [Wang 2010a]; 6-[(3,4-difluorobenzyl)oxy]-1-benzothiophene-2-carboximidamide [Wang 2010a]; 6-[(3-chlorobenzyl)oxy]-1-benzothiophene-2-carboximidamide [Wang 2010a]; 6-[(3-fluorobenzyl)oxy]-1-benzothiophene-2-carboximidamide [Wang 2010a]; 6-[(3-methoxybenzyl)oxy]-1-benzothiophene-2-carboximidamide [Wang 2010a]; 6-[(4-chloro-3-fluorobenzyl)oxy]-1-benzothiophene-2-carboximidamide [Wang 2010a]; 6-[(4-chlorobenzyl)oxy]-1-benzothiophene-2-carboximidamide [Wang 2010a]; 6-[(4-fluorobenzyl)oxy]-1-benzothiophene-2-carboximidamide [Wang 2010a]; 6-[(4-methoxybenzyl)oxy]-1-benzothiophene-2-carboximidamide [Wang 2010a]; 6-[(4-methylbenzyl)oxy]-1-benzothiophene-2-carboximidamide [Wang 2010a]; 6-[1-(4-fluorophenyl)ethoxy]-1-benzothiophene-2-carboximidamide [Wang 2010a]; ethyl [(2-carbamimidoyl-1-benzothiophen-4-yl)oxy]acetate [Wang 2010a]; ethyl [(2-carbamimidoyl-1-benzothiophen-6-yl)oxy]acetate [Wang 2010a]; methyl 4-[[(2-carbamimidoyl-1-benzothiophen-6-yl)oxy]methyl]benzoate [Wang 2010a]; methyl [(2-carbamimidoyl-1-benzothiophen-6-yl)oxy](4-chlorophenyl)acetate [Wang 2010a]; methyl [(2-carbamimidoyl-1-benzothiophen-6-yl)oxy](4-fluorophenyl)acetate [Wang 2010a]; [(2-carbamimidoyl-1-benzothiophen-6-yl)oxy](4-fluorophenyl)acetic acid [Wang 2010a]; (2-carbamimidoylbenzo[b]thiophen-4-yloxy)phenylacetic acid methyl ester [Wang 2010b]; 2-(2-carbamimidoylbenzo[b]thiophen-4-yloxy)propionic acid methyl ester [Wang 2010b]; 2-[(2-carbamimidoyl-1-benzothiophen-4-yl)oxy]-2-phenyl-N-[4-(pyrrolidin-1-ylcarbonyl)phenyl]acetamide [Wang 2010b]; 2-[(2-carbamimidoyl-1-benzothiophen-4-yl)oxy]-2-phenylethyl (1,3-dimethyl-1H-pyrazol-5-yl)carbamate [Wang 2010b]; 2-[(2-carbamimidoyl-1-benzothiophen-4-yl)oxy]-2-phenylethyl (2,4-difluorophenyl)carbamate [Wang 2010b]; 2-[(2-carbamimidoyl-1-benzothiophen-4-yl)oxy]-2-phenylethyl (2,6-difluorophenyl)carbamate [Wang 2010b]
Inhibitors (-) in Homo sapiens: 2-[(2-carbamimidoyl-1-benzothiophen-4-yl)oxy]-2-phenylethyl (2-fluorophenyl)carbamate [Wang 2010b]; 2-[(2-carbamimidoyl-1-benzothiophen-4-yl)oxy]-2-phenylethyl (2-methylphenyl)carbamate [Wang 2010b]; 2-[(2-carbamimidoyl-1-benzothiophen-4-yl)oxy]-2-phenylethyl (2-[[(2-methylpropyl)amino]methyl]phenyl)carbamate [Wang 2010b]; 2-[(2-carbamimidoyl-1-benzothiophen-4-yl)oxy]-2-phenylethyl (3,5-dimethyl-1,2-oxazol-4-yl)carbamate [Wang 2010b]; 2-[(2-carbamimidoyl-1-benzothiophen-4-yl)oxy]-2-phenylethyl (3,5-dimethyl-1H-pyrazol-4-yl)carbamate [Wang 2010b]; 2-[(2-carbamimidoyl-1-benzothiophen-4-yl)oxy]-2-phenylethyl (3-fluorophenyl)carbamate [Wang 2010b]; 2-[(2-carbamimidoyl-1-benzothiophen-4-yl)oxy]-2-phenylethyl (4-fluorophenyl)carbamate [Wang 2010b]; 2-[(2-carbamimidoyl-1-benzothiophen-4-yl)oxy]-2-phenylethyl (4-methoxyphenyl)carbamate [Wang 2010b]; 2-[(2-carbamimidoyl-1-benzothiophen-4-yl)oxy]-2-phenylethyl phenylcarbamate [Wang 2010b]; 2-[(2-carbamimidoyl-1-benzothiophen-4-yl)oxy]-2-phenylethyl [1,3-dimethyl-5-[(propan-2-ylamino)methyl]-1H-pyrazol-4-yl]carbamate [Wang 2010b]; 2-[(2-carbamimidoyl-1-benzothiophen-4-yl)oxy]-2-phenylethyl [1-methyl-3-[(methylamino)methyl]-1H-pyrazol-5-yl]carbamate [Wang 2010b]; 2-[(2-carbamimidoyl-1-benzothiophen-4-yl)oxy]-2-phenylethyl [2-(aminomethyl)phenyl]carbamate [Wang 2010b]; 2-[(2-carbamimidoyl-1-benzothiophen-4-yl)oxy]-2-phenylethyl [2-(piperazin-1-ylmethyl)phenyl]carbamate [Wang 2010b]; 2-[(2-carbamimidoyl-1-benzothiophen-4-yl)oxy]-2-phenylethyl [2-[(dimethylamino)methyl]phenyl]carbamate [Wang 2010b]; 2-[(2-carbamimidoyl-1-benzothiophen-4-yl)oxy]-2-phenylethyl [2-[(methylamino)methyl]phenyl]carbamate [Wang 2010b]; 2-[(2-carbamimidoyl-1-benzothiophen-4-yl)oxy]-2-phenylethyl [3-(methoxymethyl)-1-methyl-1H-pyrazol-5-yl]carbamate [Wang 2010b]; 2-[(2-carbamimidoyl-1-benzothiophen-4-yl)oxy]-2-phenylethyl [4-[(4-methylpiperazin-1-yl)methyl]phenyl]carbamate [Wang 2010b]; 2-[(2-carbamimidoyl-1-benzothiophen-4-yl)oxy]-2-phenylethyl [4-[2-(dimethylamino)ethoxy]phenyl]carbamate [Wang 2010b]; 2-[(2-carbamimidoyl-1-benzothiophen-4-yl)oxy]-2-phenylethyl [5-[(ethylamino)methyl]-1,3-dimethyl-1H-pyrazol-4-yl]carbamate [Wang 2010b]; 2-[(2-carbamimidoyl-1-benzothiophen-4-yl)oxy]-N,2-diphenylacetamide [Wang 2010b]; 2-[(2-carbamimidoyl-1-benzothiophen-4-yl)oxy]-N-(2-methoxyphenyl)-2-phenylacetamide [Wang 2010b]; 2-[(2-carbamimidoyl-1-benzothiophen-4-yl)oxy]-N-(3-methoxyphenyl)-2-phenylacetamide [Wang 2010b]; 2-[(2-carbamimidoyl-1-benzothiophen-4-yl)oxy]-N-(4-methoxyphenyl)-2-phenylacetamide [Wang 2010b]
Inhibitors (-) in Homo sapiens: 2-[(2-carbamimidoyl-1-benzothiophen-4-yl)oxy]-N-[2-(dimethylamino)ethyl]-2-phenylacetamide [Wang 2010b]; 2-[(2-carbamimidoyl-6-fluoro-1-benzothiophen-4-yl)oxy]-2-phenylethyl phenylcarbamate [Wang 2010b]; 2-[(2-carbamimidoyl-6-fluoro-1-benzothiophen-4-yl)oxy]-2-phenylethyl [2-(aminomethyl)phenyl]carbamate [Wang 2010b]; 2-[(2-carbamimidoyl-6-fluoro-1-benzothiophen-4-yl)oxy]-2-phenylethyl [2-[(dimethylamino)methyl]phenyl]carbamate [Wang 2010b]; 4-([[(2-carbamimidoyl-1-benzothiophen-4-yl)oxy](phenyl)acetyl]amino)-N,N-dimethylbenzamide [Wang 2010b]; 4-[phenyl(3-phenyl[1,2,4]oxadiazol-5-yl)methoxy]benzo[b]thiophene-2-carboxamidine [Wang 2010b]; ethyl 1-[4-([[(2-carbamimidoyl-1-benzothiophen-4-yl)oxy](phenyl)acetyl]amino)phenyl]-1H-imidazole-2-carboxylate [Wang 2010b]; ethyl [4-[([2-[(2-carbamimidoyl-1-benzothiophen-4-yl)oxy]-2-phenylethoxy]carbonyl)amino]-3,5-dimethyl-1H-pyrazol-1-yl]acetate [Wang 2010b]; methyl 3-([[(2-carbamimidoyl-1-benzothiophen-4-yl)oxy](phenyl)acetyl]amino)propanoate [Wang 2010b]; N-benzyl-2-[(2-carbamimidoyl-1-benzothiophen-4-yl)oxy]-2-phenylacetamide [Wang 2010b]; aptamer 9.3t blocks the activity of factor IXa-factor VIIIa complex [Sullenger 2012]; 1,5-dansyl-Glu-Gly-Arg chloromethylketone [Kristensen 2016]; 4-aminobenzamidine [Kristensen 2016]; D-Phe-Pro-Arg chloromethylketone [Kristensen 2016]; Glu-Gly-Arg chloromethylketone [Kristensen 2016]; (2E)-3-[(7S)-7-[2-chloro-4-(4H-1,2,4-triazol-4-yl)benzamido]-2-methyl-7-phenyl-6,7,8,9-tetrahydropyrido[1,2-a]indol-10-yl]prop-2-enoic acid [Meng 2015]; (7S)-2-methyl-7-phenyl-7-[4-(4H-1,2,4-triazol-4-yl)benzamido]-6,7,8,9-tetrahydropyrido[1,2-a]indole-10-carboxylic acid [Meng 2015]; (7S)-2-methyl-7-phenyl-7-[[5-(4H-1,2,4-triazol-4-yl)pyridine-2-carbonyl]amino]-6,7,8,9-tetrahydropyrido[1,2-a]indole-10-carboxylic acid [Meng 2015]; (7S)-7-[2-chloro-4-(1H-tetrazol-1-yl)benzamido]-2-methyl-7-phenyl-6,7,8,9-tetrahydropyrido[1,2-a]indole-10-carboxylic acid [Meng 2015]; (7S)-7-[2-chloro-4-(3-methyl-1H-1,2,4-triazol-1-yl)benzamido]-2-methyl-7-phenyl-6,7,8,9-tetrahydropyrido[1,2-a]indole-10-carboxylic acid [Meng 2015]; (7S)-7-[2-chloro-4-(4H-1,2,4-triazol-4-yl)benzamido]-2-methyl-7-phenyl-6,7,8,9-tetrahydropyrido[1,2-a]indole-10-carboxamide [Meng 2015]; 1-(3-chloro-4-[[(2R)-2,8-dimethyl-1,2,3,4-tetrahydropyrido[1,2-b]indazol-2-yl]carbamoyl]phenyl)-1H-benzimidazole-5-carboxylic acid [Meng 2015]; 2,6-dichloro-4-(3-methyl-1H-1,2,4-triazol-1-yl)-N-[(2R)-8-methyl-2-[3-(trifluoromethyl)phenyl]-1,2,3,4-tetrahydropyrido[1,2-b]indazol-2-yl]benzamide [Meng 2015]
Inhibitors (-) in Homo sapiens: 2,6-dichloro-N-((R)-2-((S)-1-hydroxyethyl)-8-methyl-1,2,3,4-tetrahydropyrido[1,2-b]indazol-2-yl)-4-(3-methyl-1H-1,2,4-triazol-1-yl)benzamide [Meng 2015]; 2,6-dichloro-N-[(2R)-10-hydroxy-2,7-dimethyl-1,2,3,4-tetrahydropyrido[1,2-b]indazol-2-yl]-4-(3-methyl-1H-1,2,4-triazol-1-yl)benzamide [Meng 2015]; 2,6-dichloro-N-[(2R)-2,8-dimethyl-1,2,3,4-tetrahydropyrido[1,2-b]indazol-2-yl]-4-(3-methyl-1H-1,2,4-triazol-1-yl)benzamide [Meng 2015]; 2,6-dichloro-N-[(2R)-2-(3,4-difluorophenyl)-8-methyl-1,2,3,4-tetrahydropyrido[1,2-b]indazol-2-yl]-4-(3-methyl-1H-1,2,4-triazol-1-yl)benzamide [Meng 2015]; 2,6-dichloro-N-[(2R)-2-(3-fluorophenyl)-8-methyl-1,2,3,4-tetrahydropyrido[1,2-b]indazol-2-yl]-4-(3-methyl-1H-1,2,4-triazol-1-yl)benzamide [Meng 2015]; 2,6-dichloro-N-[(2R)-2-(4-fluorophenyl)-8-methyl-1,2,3,4-tetrahydropyrido[1,2-b]indazol-2-yl]-4-(3-methyl-1H-1,2,4-triazol-1-yl)benzamide [Meng 2015]; 2,6-dichloro-N-[(2R)-8-methyl-2-(3-methylphenyl)-1,2,3,4-tetrahydropyrido[1,2-b]indazol-2-yl]-4-(3-methyl-1H-1,2,4-triazol-1-yl)benzamide [Meng 2015]; 2,6-dichloro-N-[(2R)-8-methyl-2-[1-(propan-2-yl)-1H-1,2,3-triazol-4-yl]-1,2,3,4-tetrahydropyrido[1,2-b]indazol-2-yl]-4-(3-methyl-1H-1,2,4-triazol-1-yl)benzamide [Meng 2015]; 2,6-dichloro-N-[(3R)-3,7-dimethyl-2,3,4,9-tetrahydro-1H-carbazol-3-yl]-4-(3-methyl-1H-1,2,4-triazol-1-yl)benzamide [Meng 2015]; 2-chloro-N-[(2R)-2-(3-methoxyphenyl)-8-methyl-1,2,3,4-tetrahydropyrido[1,2-b]indazol-2-yl]-4-(3-methyl-1H-1,2,4-triazol-1-yl)benzamide [Meng 2015]; 2-chloro-N-[(2R)-8-methyl-2-phenyl-1,2,3,4-tetrahydropyrido[1,2-b]indazol-2-yl]-4-(3-methyl-1H-1,2,4-triazol-1-yl)benzamide [Meng 2015]; 2-chloro-N-[(7S)-10-cyclopropyl-2-methyl-7-phenyl-6,7,8,9-tetrahydropyrido[1,2-a]indol-7-yl]-4-(4H-1,2,4-triazol-4-yl)benzamide [Meng 2015]; 2-chloro-N-[(7S)-10-[(E)-(hydroxyimino)methyl]-2-methyl-7-phenyl-6,7,8,9-tetrahydropyrido[1,2-a]indol-7-yl]-4-(4H-1,2,4-triazol-4-yl)benzamide [Meng 2015]; 2-chloro-N-[(7S)-2-methyl-7-phenyl-10-(2,2,2-trifluoro-1-hydroxyethyl)-6,7,8,9-tetrahydropyrido[1,2-a]indol-7-yl]-4-(4H-1,2,4-triazol-4-yl)benzamide [Meng 2015]; 2-chloro-N-[(7S)-2-methyl-7-phenyl-10-(2H-tetrazol-5-yl)-6,7,8,9-tetrahydropyrido[1,2-a]indol-7-yl]-4-(4H-1,2,4-triazol-4-yl)benzamide [Meng 2015]; 3-[(7R)-7-[2-chloro-4-(3-methyl-1H-1,2,4-triazol-1-yl)benzamido]-2-methyl-7-phenyl-4a,6,7,8,9,10a-hexahydropyrido[1,2-a]indol-10-yl]propanoic acid [Meng 2015]; 4-cyano-2-fluoro-N-(10-hydroxy-2,7-dimethyl-1,2,3,4-tetrahydropyrido[1,2-b]indazol-2-yl)benzamide [Meng 2015]
Inhibitors (-) in Homo sapiens: N-[(7S)-10-(5-aminopyridin-3-yl)-2-methyl-7-phenyl-6,7,8,9-tetrahydropyrido[1,2-a]indol-7-yl]-2-chloro-4-(4H-1,2,4-triazol-4-yl)benzamide [Meng 2015]; N-[2-(5,6-dimethyl-1H-benzimidazol-2-yl)ethyl]-4-(4H-1,2,4-triazol-4-yl)benzamide [Meng 2015]; 2-chloro-N-[3-methyl-1-(4-methyl-2-nitrophenyl)pyrrolidin-3-yl]-4-(4H-1,2,4-triazol-4-yl)benzamide [Sakurada 2017]; N-[(3R)-1-(3-amino-4,5-dichloro-1,2-benzoxazol-7-yl)pyrrolidin-3-yl]-2-chloro-4-(4H-1,2,4-triazol-4-yl)benzamide [Sakurada 2017]; N-[(3R)-1-(3-amino-4-chloro-1,2-benzoxazol-7-yl)pyrrolidin-3-yl]-2-chloro-4-(4H-1,2,4-triazol-4-yl)benzamide [Sakurada 2017]; N-[(3R)-1-(3-amino-4-chloro[1,2]oxazolo[5,4-c]pyridin-7-yl)pyrrolidin-3-yl]-2-chloro-4-(1-methyl-2-oxo-1,2-dihydropyrimidin-5-yl)benzamide [Sakurada 2017]; N-[(3R)-1-(3-amino-4-chloro[1,2]oxazolo[5,4-c]pyridin-7-yl)pyrrolidin-3-yl]-2-chloro-4-(1-methyl-5-oxo-1,5-dihydro-4H-1,2,4-triazol-4-yl)benzamide [Sakurada 2017]; N-[(3R)-1-(3-amino-4-chloro[1,2]oxazolo[5,4-c]pyridin-7-yl)pyrrolidin-3-yl]-2-chloro-4-(1-methyl-6-oxo-1,6-dihydropyridin-3-yl)benzamide [Sakurada 2017]; N-[(3R)-1-(3-amino-4-chloro[1,2]oxazolo[5,4-c]pyridin-7-yl)pyrrolidin-3-yl]-2-chloro-4-(1H-imidazo[4,5-b]pyridin-1-yl)benzamide [Sakurada 2017]; N-[(3R)-1-(3-amino-4-chloro[1,2]oxazolo[5,4-c]pyridin-7-yl)pyrrolidin-3-yl]-2-chloro-4-(3-methyl-1H-1,2,4-triazol-1-yl)benzamide [Sakurada 2017]; N-[(3R)-1-(3-amino-4-chloro[1,2]oxazolo[5,4-c]pyridin-7-yl)pyrrolidin-3-yl]-2-chloro-4-(4H-1,2,4-triazol-4-yl)benzamide [Sakurada 2017]; N-[(3R)-1-(3-amino-4-chloro[1,2]oxazolo[5,4-c]pyridin-7-yl)pyrrolidin-3-yl]-2-chloro-4-(pyrimidin-2-yl)benzamide [Sakurada 2017]; N-[(3R)-1-(3-amino-4-chloro[1,2]oxazolo[5,4-c]pyridin-7-yl)pyrrolidin-3-yl]-2-chloro-4-(pyrimidin-5-yl)benzamide [Sakurada 2017]; N-[(3R)-1-(3-amino-4-chloro[1,2]oxazolo[5,4-c]pyridin-7-yl)pyrrolidin-3-yl]-2-chloro-4-[3-(difluoromethyl)-4H-1,2,4-triazol-4-yl]benzamide [Sakurada 2017]; N-[(3R)-1-(3-amino-4-chloro[1,2]oxazolo[5,4-c]pyridin-7-yl)pyrrolidin-3-yl]-2-chloro-4-[4-(2-hydroxyethyl)-1H-imidazol-1-yl]benzamide [Sakurada 2017]; N-[(3R)-1-(3-amino-4-chloro[1,2]oxazolo[5,4-c]pyridin-7-yl)pyrrolidin-3-yl]-4-(1H-benzimidazol-1-yl)-2-chlorobenzamide [Sakurada 2017]; N-[(3R)-1-(3-amino-4-fluoro-1,2-benzoxazol-7-yl)pyrrolidin-3-yl]-2-chloro-4-(4H-1,2,4-triazol-4-yl)benzamide [Sakurada 2017]; N-[(3R)-1-(3-amino-5-methyl[1,2]oxazolo[5,4-c]pyridin-7-yl)pyrrolidin-3-yl]-2-chloro-4-(4H-1,2,4-triazol-4-yl)benzamide [Sakurada 2017]
Inhibitors (-) in Homo sapiens: N-[1-(3-amino-1,2-benzoxazol-7-yl)pyrrolidin-3-yl]-2-chloro-4-(4H-1,2,4-triazol-4-yl)benzamide [Sakurada 2017]; N-[1-(3-amino-5-methyl-1,2-benzoxazol-7-yl)pyrrolidin-3-yl]-2-chloro-4-(4H-1,2,4-triazol-4-yl)benzamide [Sakurada 2017]; N-[1-(3-amino[1,2]oxazolo[5,4-c]pyridin-7-yl)pyrrolidin-3-yl]-2-chloro-4-(4H-1,2,4-triazol-4-yl)benzamide [Sakurada 2017]
Ki in Homo sapiens: 0.037 mM for Bovine pancreatic trypsin inhibitor (in the presence of heparin) [Neuenschwander 2004]; 0.07 mM for Bovine pancreatic trypsin inhibitor (in the presence of enoxaparin) [Neuenschwander 2004]; 0.7 mM for Bovine pancreatic trypsin inhibitor (in the absence of heparin) [Neuenschwander 2004]; 0.000018 mM for (2R)-N-[4-(1H-benzimidazol-1-yl)-2-fluorophenyl]-2-(5-carbamimidoyl-1H-indol-3-yl)-3-phenylpropanamide [Batt 2004]; 0.000059 mM for 3-[3-([4-(1H-benzimidazol-1-yl)phenyl]amino)-2-(5-carbamimidoyl-1H-indol-3-yl)-3-oxopropyl]benzoic acid [Batt 2004]; 0.000063 mM for N-[4-(1H-benzimidazol-1-yl)-2-fluorophenyl]-2-(5-carbamimidoyl-1H-indol-3-yl)-3-phenylpropanamide [Batt 2004, Qiao 2005]; 0.000075 mM for 3-(4-aminophenyl)-N-[4-(1H-benzimidazol-1-yl)phenyl]-2-(5-carbamimidoyl-1H-indol-3-yl)propanamide [Batt 2004, Qiao 2005]; 0.000098 mM for N-[4-(1H-benzimidazol-1-yl)phenyl]-2-(5-carbamimidoyl-1H-indol-3-yl)-3-naphthalen-2-ylpropanamide [Batt 2004]; 0.00013 mM for N-[4-(1H-benzimidazol-1-yl)phenyl]-2-(5-carbamimidoyl-1H-indol-3-yl)-3-(4-[(phenylsulfonyl)amino]phenyl)propanamide [Batt 2004]; 0.00013 mM for N-[4-(1H-benzimidazol-2-yl)phenyl]-2-benzyl-3-(5-carbamimidoyl-1H-indol-3-yl)propanamide [Batt 2004]; 0.00016 mM for N-[4-(1H-benzimidazol-1-yl)phenyl]-2-(5-carbamimidoyl-1H-indol-3-yl)butanamide [Batt 2004]; 0.00024 mM for N-[4-(1H-benzimidazol-1-yl)phenyl]-2-(5-carbamimidoyl-1H-indol-3-yl)-4-phenylbutanamide [Batt 2004]; 0.00025 mM for N-[4-(1H-benzimidazol-2-yl)phenyl]-3-(5-carbamimidoyl-1H-indol-3-yl)-4-phenylbutanamide [Batt 2004]; 0.00027 mM for N-(4-[3-([4-(1H-benzimidazol-1-yl)phenyl]amino)-2-(5-carbamimidoyl-1H-indol-3-yl)-3-oxopropyl]phenyl)benzamide [Batt 2004]; 0.00027 mM for 2-(5-carbamimidoyl-1H-indol-3-yl)-3-phenyl-N-[4-(5-phenyl-1H-imidazol-4-yl)phenyl]propanamide [Batt 2004]; 0.0003 mM for N-[4-(1H-benzimidazol-1-yl)-2-fluorophenyl]-2-(6-carbamimidoyl-1H-indol-1-yl)-3-phenylpropanamide [Batt 2004]; 0.00031 mM for 2-(5-carbamimidoyl-1H-indol-3-yl)-N-(4-ethylphenyl)-3-phenylpropanamide - 1H-benzimidazole ((1:1)) [Batt 2004]; 0.00036 mM for N-[4-(1H-benzimidazol-1-yl)-2-fluorophenyl]-2-(5-carbamimidoyl-1-methyl-1H-indol-3-yl)-3-phenylpropanamide [Batt 2004]; 0.00048 mM for N-[4-(1H-benzimidazol-1-yl)phenyl]-2-(5-carbamimidoyl-1H-indol-3-yl)propanamide [Batt 2004]; 0.00066 mM for 2-(5-carbamimidoyl-1H-indol-3-yl)-3-phenyl-N-(2'-sulfamoylbiphenyl-4-yl)propanamide [Batt 2004, Qiao 2005]; 0.00066 mM for 4-(([2-(5-carbamimidoyl-1H-indol-3-yl)-3-phenylpropanoyl]amino)methyl)-N-[5-(methylsulfonyl)-1H-benzimidazol-2-yl]benzamide [Batt 2004]
Ki in Homo sapiens: 0.00075 mM for N-[4-(1H-benzimidazol-1-yl)phenyl]-2-(5-carbamimidoyl-1H-indol-3-yl)-2-methylpropanamide [Batt 2004]; 0.00082 mM for (2S)-N-[4-(1H-benzimidazol-1-yl)-2-fluorophenyl]-2-(5-carbamimidoyl-1H-indol-3-yl)-3-phenylpropanamide [Batt 2004]; 0.00093 mM for N-1H-benzimidazol-2-yl-4-([2-(5-carbamimidoyl-1H-indol-3-yl)-3-phenylpropanoyl]amino)benzamide [Batt 2004]; 0.0012 mM for N-[4-(1H-benzimidazol-1-yl)phenyl]-2-(5-carbamimidoyl-1H-indol-3-yl)-3-pyridin-3-ylpropanamide [Batt 2004]; 0.0019 mM for N-1H-benzimidazol-2-yl-3-([2-(5-carbamimidoyl-1H-indol-3-yl)-3-phenylpropanoyl]amino)benzamide [Batt 2004]; 0.0038 mM for N-[4-(1H-benzimidazol-1-yl)phenyl]-2-(5-carbamimidoyl-1H-indol-3-yl)-3-cyclohexylpropanamide [Batt 2004]; 0.0067 mM for 2-(5-carbamimidoyl-1H-indol-3-yl)-N-(2'-sulfamoylbiphenyl-4-yl)acetamide [Batt 2004]; 0.000063 mM for 3-(2-[4-(1H-benzimidazol-1-yl)phenyl]-1-benzyl-2-oxoethyl)-1-benzothiophene-5-carboximidamide [Qiao 2005]; 0.000074 mM for 3-(4-aminophenyl)-N-[4-(1H-benzimidazol-1-yl)phenyl]-2-(5-carbamimidoyl-1-benzothiophen-3-yl)propanamide [Qiao 2005]; 0.000098 mM for N-[4-(1H-benzimidazol-1-yl)phenyl]-2-(5-carbamimidoyl-1-benzothiophen-3-yl)-3-phenylpropanamide [Qiao 2005]; 0.0001 mM for 2-(5-carbamimidoyl-1-benzothiophen-3-yl)-3-phenyl-N-(4-[3-(trifluoromethyl)-1H-pyrazol-1-yl]phenyl)propanamide [Qiao 2005]; 0.00012 mM for ethyl 2-([2-(5-carbamimidoyl-1-benzothiophen-3-yl)-3-phenylpropanoyl]amino)cyclohexanecarboxylate [Qiao 2005]; 0.00014 mM for methyl 2-([2-(5-carbamimidoyl-1-benzothiophen-3-yl)-3-phenylpropanoyl]amino)cyclohexanecarboxylate [Qiao 2005]; 0.00023 mM for N-[4-(1H-benzimidazol-1-yl)phenyl]-2-(5-carbamimidoyl-1-benzothiophen-3-yl)-3-naphthalen-1-ylpropanamide [Qiao 2005]; 0.00024 mM for N-[4-(1H-benzimidazol-1-yl)phenyl]-2-(5-carbamimidoyl-1-benzothiophen-3-yl)butanamide [Qiao 2005]; 0.00024 mM for 2-(7-carbamimidoylnaphthalen-1-yl)-N-[2-(1-ethoxyethenyl)cyclohexyl]-3-phenylpropanamide [Qiao 2005]; 0.00025 mM for 2-(5-carbamimidoyl-1-benzothiophen-3-yl)-N-(4-phenoxyphenyl)-3-phenylpropanamide [Qiao 2005]; 0.00028 mM for methyl (1S,2R)-2-(2-[(2R)-2-(5-carbamimidoyl-1-benzothiophen-3-yl)-3-phenylpropanoyl]hydrazino)cyclohexanecarboxylate [Qiao 2005]; 0.00028 mM for N-(2-amino-2-oxoethyl)-2-([2-(5-carbamimidoyl-1-benzothiophen-3-yl)-3-phenylpropanoyl]amino)cyclohexanecarboxamide [Qiao 2005]; 0.00031 mM for methyl (1S,2R)-2-(2-[2-(5-carbamimidoyl-1-benzothiophen-3-yl)-3-phenylpropanoyl]hydrazino)cyclohexanecarboxylate [Qiao 2005]
Ki in Homo sapiens: 0.00034 mM for methyl 2-([2-(5-carbamimidoyl-1H-indol-3-yl)-3-phenylpropanoyl]amino)cyclohexanecarboxylate [Qiao 2005]; 0.00039 mM for 2-(5-carbamimidoyl-1-benzothiophen-3-yl)-3-phenyl-N-[4-(4-phenyl-1H-imidazol-1-yl)phenyl]propanamide [Qiao 2005]; 0.00043 mM for 2-([2-(5-carbamimidoyl-1-benzothiophen-3-yl)-3-phenylpropanoyl]amino)-N-ethylcyclohexanecarboxamide [Qiao 2005]; 0.00048 mM for (2R)-N-1,3-benzothiazol-5-yl-2-(5-carbamimidoyl-1-benzothiophen-3-yl)-3-phenylpropanamide [Qiao 2005]; 0.0005 mM for methyl (1R)-2-(2-[2-(5-carbamimidoyl-1-benzothiophen-3-yl)-3-phenylpropanoyl]hydrazino)cyclohexanecarboxylate [Qiao 2005]; 0.00058 mM for 2-(5-carbamimidoyl-1-benzothiophen-3-yl)-N-(4-methylphenyl)-3-phenylpropanamide [Qiao 2005]; 0.00078 mM for N-1,3-benzothiazol-5-yl-2-(5-carbamimidoyl-1-benzothiophen-3-yl)-3-phenylpropanamide [Qiao 2005]; 0.00093 mM for 2-(5-carbamimidoyl-1-benzothiophen-3-yl)-N-(4-[(6-chloropyridazin-3-yl)sulfamoyl]phenyl)-3-phenylpropanamide [Qiao 2005]; 0.00173 mM for 2-(5-carbamimidoyl-1-benzothiophen-3-yl)-N-(4-cyanophenyl)-3-phenylpropanamide [Qiao 2005]; 0.0019 mM for ethyl 2-([2-(5-carbamimidoyl-1-benzofuran-3-yl)-3-phenylpropanoyl]amino)cyclohexanecarboxylate [Qiao 2005]; 0.0035 mM for 2-([2-(5-carbamimidoyl-1-benzothiophen-3-yl)-3-phenylpropanoyl]amino)cyclohexanecarboxylic acid [Qiao 2005]; 0.0049 mM for 3-(1-[4-(1H-benzimidazol-1-yl)phenyl]-2-oxopyrrolidin-3-yl)-1-benzothiophene-5-carboximidamide [Qiao 2005]; 0.00853 mM for ethyl 2-([2-(5-carbamimidoyl-1,1-dioxido-1-benzothiophen-3-yl)-3-phenylpropanoyl]amino)cyclohexanecarboxylate [Qiao 2005]; 0.0096 mM for 2-(5-carbamimidoyl-1-benzothiophen-3-yl)-N-(5-fluoro-2-methylphenyl)-3-phenylpropanamide [Qiao 2005]; 0.01422 mM for (2S)-N-1,3-benzothiazol-5-yl-2-(5-carbamimidoyl-1-benzothiophen-3-yl)-3-phenylpropanamide [Qiao 2005]; 0.032 mM for N-benzyl-2-([2-(5-carbamimidoyl-1-benzothiophen-3-yl)-3-phenylpropanoyl]amino)cyclohexanecarboxamide [Qiao 2005]; 0.0413 mM for methyl (1S,2R)-2-(2-[(2S)-2-(5-carbamimidoyl-1-benzothiophen-3-yl)-3-phenylpropanoyl]hydrazino)cyclohexanecarboxylate [Qiao 2005]; 0.025 mM for Na+ (wild type enzyme FIXa, in the presence of 200 mM Na+) [Schmidt 2005]; 0.099 mM for Na+ (wild type enzyme FIXa) [Schmidt 2005]; 0.119 mM for Na+ (wild type enzyme FIXa, in the presence of 185 mM Na+ and 5 mM Ca2+) [Schmidt 2005]; 0.166 mM for Na+ (wild type enzyme FIXa, in the presence of 5 mM Ca2+) [Schmidt 2005]; 0.179 mM for Na+ (mutant enzyme FIXagamma225P, in the presence of 185 mM Na+ and 5 mM Ca2+) [Schmidt 2005]

References:
[Thompson 1986] Thompson, A.R. Structure, function and molecular defects of factor IX (1986), Blood, 67, 565-572.
[Sturzebecher 1997] Sturzebecher, J.; Kopetzki, E.; Bode, W.; Hopfner, K.P. Dramatic enhancement of the catalytic activity of coagulation factor IXa by alcohols (1997), FEBS Lett., 412, 295-300.
[Bedsted 2003] Bedsted, T.; Swanson, R.; Chuang, Y.J.; Bock, P.E.; Bjork, I.; Olson, S.T. Heparin and calcium ions dramatically enhance antithrombin reactivity with factor IXa by generating new interaction exosites (2003), Biochemistry, 42, 8143-8152.
[Blostein 2003] Blostein, M.D.; Furie, B.C.; Rajotte, I.; Furie, B. The Gla domain of factor IXa binds to factor VIIIa in the tenase complex (2003), J. Biol. Chem., 278, 31297-31302.
[Wiebe 2003] Wiebe, E.M.; Stafford, A.R.; Fredenburgh, J.C.; Weitz, J.I. Mechanism of catalysis of inhibition of factor IXa by antithrombin in the presence of heparin or pentasaccharide (2003), J. Biol. Chem., 278, 35767-35774.
[Rohlena 2003] Rohlena, J.; Kolkman, J.A.; Boertjes, R.C.; Mertens, K.; Lenting, P.J. Residues Phe342-Asn346 of activated coagulation factor IX contribute to the interaction with low density lipoprotein receptor-related protein (2003), J. Biol. Chem., 278, 9394-9401.
[Rusconi 2002] Rusconi, C.P.; Scardino, E.; Layzer, J.; Pitoc, G.A.; Ortel, T.L.; Monroe, D.; Sullenger, B.A. RNA aptamers as reversible antagonists of coagulation factor IXa (2002), Nature, 419, 90-94.
[Neuenschwander 2004] Neuenschwander, P.F. Exosite occupation by heparin enhances the reactivity of blood coagulation factor IXa (2004), Biochemistry, 43, 2978-2986.
[Batt 2004] Batt, D.G.; Qiao, J.X.; Modi, D.P.; Houghton, G.C.; Pierson, D.A.; Rossi, K.A.; Luettgen, J.M.; Knabb, R.M.; Jadhav, P.K.; Wexler, R.R. 5-Amidinoindoles as dual inhibitors of coagulation factors IXa and Xa (2004), Bioorg. Med. Chem. Lett., 14, 5269-5273.
[Qiao 2005] Qiao, J.X.; Cheng, X.; Modi, D.P.; Rossi, K.A.; Luettgen, J.M.; Knabb, R.M.; Jadhav, P.K.; Wexler, R.R. 5-Amidinobenzo[b]thiophenes as dual inhibitors of factors IXa and Xa (2005), Bioorg. Med. Chem. Lett., 15, 29-35.
[Butenas 2004] Butenas, S.; Orfeo, T.; Gissel, M.T.; Brummel, K.E.; Mann, K.G. The significance of circulating factor IXa in blood (2004), J. Biol. Chem., 279, 22875-22882.
[Schmidt 2005] Schmidt, A.E.; Stewart, J.E.; Mathur, A.; Krishnaswamy, S.; Bajaj, S.P. Na+ site in blood coagulation factor IXa: effect on catalysis and factor VIIIa binding (2005), J. Mol. Biol., 350, 78-91.
[Misenheimer 2007] Misenheimer, T.M.; Buyue, Y.; Sheehan, J.P. The heparin-binding exosite is critical to allosteric activation of factor IXa in the intrinsic tenase complex: the role of arginine 165 and factor X (2007), Biochemistry, 46, 7886-7895.
[Neuenschwander 2006] Neuenschwander, P.F.; Williamson, S.R.; Nalian, A.; Baker-Deadmond, K.J. Heparin modulates the 99-loop of factor IXa: effects on reactivity with isolated Kunitz-type inhibitor domains (2006), J. Biol. Chem., 281, 23066-23074.
[Yang 2006] Yang, L.; Gopalakrishna, K.; Manithody, C.; Rezaie, A.R. Expression, purification and characterization of factor IX derivatives using a novel vector system (2006), Protein Expr. Purif., 50, 196-202.
[Gopalakrishna 2006] Gopalakrishna, K.; Rezaie, A.R. The influence of sodium ion binding on factor IXa activity (2006), Thromb. Haemost., 95, 936-941.
[Becker 2009] Becker, R.C.; Oney, S.; Becker, K.C.; Sullenger, B. Antidote-controlled antithrombotic therapy targeting factor IXa and von Willebrand factor (2009), Ann. N. Y. Acad. Sci., 1175, 61-70.
[Gettins 2009] Gettins, P.G.; Olson, S.T. Activation of antithrombin as a factor IXa and Xa inhibitor involves mitigation of repression rather than positive enhancement (2009), FEBS Lett., 583, 3397-3400.
[Misenheimer 2010] Misenheimer, T.M.; Sheehan, J.P. The regulation of factor IXa by supersulfated low molecular weight heparin (2010), Biochemistry, 49, 9997-10005.
[Yang 2010] Yang, L.; Manithody, C.; Qureshi, S.H.; Rezaie, A.R. Role of the residues of the 39-loop in determining the substrate and inhibitor specificity of factor IXa (2010), J. Biol. Chem., 285, 28488-28495.
[Wang 2010a] Wang, S.; Beck, R.; Blench, T.; Burd, A.; Buxton, S.; Malic, M.; Ayele, T.; Shaikh, S.; Chahwala, S.; Chander, C.; Holland, R.; Merette, S.; Zhao, L.; Blackney, M.; Watts, A. Studies of benzothiophene template as potent factor IXa (FIXa) inhibitors in thrombosis (2010), J. Med. Chem., 53, 1465-1472.
[Wang 2010b] Wang, S.; Beck, R.; Burd, A.; Blench, T.; Marlin, F.; Ayele, T.; Buxton, S.; Dagostin, C.; Malic, M.; Joshi, R.; Barry, J.; Sajad, M.; Cheung, C.; Shaikh, S.; Chahwala, S.; Chander, C.; Baumgartner, C.; Holthoff, H.P.; Murray, E.; Blackney, M.; Giddings, A. Structure based drug design: development of potent and selective factor IXa (FIXa) inhibitors (2010), J. Med. Chem., 53, 1473-1482.
[Johnson 2010] Johnson, D.J.; Langdown, J.; Huntington, J.A. Molecular basis of factor IXa recognition by heparin-activated antithrombin revealed by a 1.7-A structure of the ternary complex (2010), Proc. Natl. Acad. Sci. USA, 107, 645-650.
[Sullenger 2012] Sullenger, B.; Woodruff, R.; Monroe, D.M. Potent anticoagulant aptamer directed against factor IXa blocks macromolecular substrate interaction (2012), J. Biol. Chem., 287, 12779-12786.
[Kristensen 2016] Kristensen, L.H.; Olsen, O.H.; Blouse, G.E.; Brandstetter, H. Releasing the brakes in coagulation factor IXa by co-operative maturation of the substrate-binding site (2016), Biochem. J., 473, 2395-2411 .
[Meng 2015] Meng, D.; Andre, P.; Bateman, T.J.; Berger, R.; Chen, Y.H.; Desai, K.; Dewnani, S.; Ellsworth, K.; Feng, D.; Geissler, W.M.; Guo, L.; Hruza, A.; Jian, T.; Li, H.; Metzger, J.; Parker, D.L.; Reichert, P.; Sherer, E.C.; Smith, C.J.; Sonatore, L.M.; Tschirret-Guth, R.; Wu, J.; Xu, J.; Zhang, T.; Campeau, L.C.; Orr, Development of a novel tricyclic class of potent and selective FIXa inhibitors (2015), Bioorg. Med. Chem. Lett., 25, 5437-5443 .
[Sakurada 2017] Sakurada, I.; Endo, T.; Hikita, K.; Hirabayashi, T.; Hosaka, Y.; Kato, Y.; Maeda, Y.; Matsumoto, S.; Mizuno, T.; Nagasue, H.; Nishimura, T.; Shimada, S.; Shinozaki, M.; Taguchi, K.; Takeuchi, K.; Yokoyama, T.; Hruza, A.; Reichert, P.; Zhang, T.; Wood, H.B.; Nakao, K.; Furusako, S. Discovery of novel aminobenzisoxazole derivatives as orally available factor IXa inhibitors (2017), Bioorg. Med. Chem. Lett., 27, 2622-2628 .